EC 1.14.19.58: tryptophan 5-halogenase

Reaction catalysed:
- L-tryptophan + FADH2 + chloride + O2 = 5-chloro-L-tryptophan + FAD + 2 H2O
Comments:
- A flavin-dependent halogenase.
- The enzyme from the bacterium Streptomyces rugosporus catalyzes halogenation of the C-5 position of tryptophan during the biosynthesis of the antibiotic compound pyrroindomycin B.
- It utilizes molecular oxygen to oxidize the FADH2 cofactor, giving C4a-hydroperoxyflavin, which then reacts with chloride to produce a hypochlorite ion.
- The latter reacts with an active site lysine to generate a chloramine, which chlorinates the substrate. cf. EC 1.14.19.9 and EC 1.14.19.59.
Class: Oxidoreductases (EC 1.-.-.-) > Acting on paired donors, with incorporation or reduction of molecular oxygen. The oxygen incorporated need not be derived from O2 (EC 1.14.-.-) > With oxidation of a pair of donors resulting in the reduction of molecular oxygen to two molecules of water (EC 1.14.19.-)
Rhea reactions: L-tryptophan + FADH2 + chloride + O2 = 5-chloro-L-tryptophan + FAD + 2 H2O (RHEA:55896)
Pathways recorded on its proteins:
- Antibiotic biosynthesis (1)

Swiss-Prot proteins (1 in 1 organisms):
- Streptomyces rugosporus: pyrH (A4D0H5)
